Caption: The glycolytic pathway [,,,].
Paper: Metabolic Reprogramming in Sickle Cell Diseases: Pathophysiology and Drug Discovery Opportunities. Dina Alramadhani, et al. Int J Mol Sci. 2022 Jul;23(13):7448. PMC9266828, F1
Pathway figure: Metabolic Reprogramming in Sickle Cell Diseases: Pathophysiology and Drug Discovery Opportunities
